Organism: Yersinia enterocolitica serotype O:8 / biotype 1B (strain NCTC 13174 / 8081)

Sub-pathway: D-glycero-alpha-D-manno-heptose 7-phosphate and D-glycero-beta-D-manno-heptose 7-phosphate from sedoheptulose 7-phosphate
Step 1 of 1: Phosphoheptose isomerase, gene gmhA (YE3223), UniProt A1JP02, EC 5.3.1.28
  2 D-sedoheptulose 7-phosphate = D-glycero-alpha-D-manno-heptose 7-phosphate + D-glycero-beta-D-manno-heptose 7-phosphate [RHEA:27489]
  Cofactors: Zn(2+)
  Location: Cytoplasm
  Function: Catalyzes the isomerization of sedoheptulose 7-phosphate in D-glycero-D-manno-heptose 7-phosphate.
  Evidence for the pathway: by sequence model

Pathway: D-glycero-D-manno-heptose 7-phosphate biosynthesis (carbohydrate biosynthesis) in Yersinia enterocolitica serotype O:8 / biotype 1B (strain NCTC 13174 / 8081).
